Possible Homo sapiens genes, matched automatically to the figure's text: CAT, SOX17, CTNNB1, TCF4

Caption: Schematic representation of the implemented model of the Wnt-independent β-catenin pathway. Arrows indicate the state change of the affected molecule, such as synthesis or degradation reactions (R1, R6, R9, R14, R15), complex formation or dissociation (R2, R3, R3r, R5, R11, R13), activation or inactivation (R4, R7), and shuttling (R10, R12). Note that double arrows represent reversible reactions/state changes. Reactions that occur more than once in the figure actually refer to one and the same reaction and have been included to increase readability. This applies in particular for complex formation, where for each molecule a separate arrow points to the final complex, while referring to the one reaction (e.g., R11: β-cat + ICAT ↔ β-cat/ICAT, β-cat (β-catenin), ICAT (inhibitor of β-catenin and TCF-4)). Arrows (or horizontal lines) that point towards another arrow indicate a promoting (or attenuating) effect of the molecule on the given reaction (R8, R14, R16). For example, SOX17 (SRY-box transcription factor 17) promotes the degradation of the β-catenin/TCF (transcription factor) complex (R14). Phosphorylated AXIN is labeled by a white P on a black circle while active, self-aggregated Dishevelled (DVL) complexes are indicated by an orange A. Please note that for some reactions the molecule’s state of activity is not relevant, e.g., the phosphorylation state of AXIN has no impact on its binding to activated Dvl (Dvl [A]). Please see the legend for a detailed description of the graphical elements used in the figure.
Paper: ROS Dependent Wnt/β-Catenin Pathway and Its Regulation on Defined Micro-Pillars—A Combined In Vitro and In Silico Study. Susanne Staehlke, et al. Cells. 2020 Aug;9(8):1784. PMC7464713, F7
Pathway figure: Implemented model of the Wnt-independent Beta-catenin pathway
